biochanin A conjugates interconversion

Organisms with evidence: not recorded in this copy
Source: MetaCyc

Steps:
1. biochanin A-7-O-glucoside + malonyl-CoA => biochanin A-7-O-glucoside-6''-malonate + coenzyme A (EC 2.3.1.115; RXN-4703)
   enzyme: isoflavone-7-O-glucoside-6''-O-malonyltransferase, gene not recorded
   follows step 2, 4
2. biochanin A-7-O-glucoside-6''-malonate + H2O => biochanin A-7-O-glucoside + H+ + malonate (RXN-4704)
   enzyme: isoflavone-7-O-glucoside-6''-O-malonate malonylesterase, gene not recorded; activated by succinate, (S)-malate, D-threo-isocitrate, citrate; inhibited by Hg2+, p-hydroxymercuribenzoate
3. biochanin A-7-O-glucoside + H2O => biochanin-A + D-glucopyranose + H+ (RXN-4705)
   enzyme: isoflavone-7-O-glucoside β-glucosidase, gene not recorded; inhibited by Hg2+
   follows step 4
4. UDP-α-D-glucose + biochanin-A => biochanin A-7-O-glucoside + UDP (EC 2.4.1.170; RXN-4702)
   enzyme: isoflavone7-O-glucosyltransferase, gene not recorded

Identifier: PWY-2861
Pathway class: Isoflavonoid Phytoalexin Biosynthesis; Isoflavonoid Biosynthesis; Metabolite Interconversion
Linked pathways: biochanin-A -> isoflavonoid biosynthesis II
Expected taxonomic range: Fabaceae
Expected taxonomic range: Fabaceae
